MNXR197097: reaction in the MetaNetX namespace

Reaction: 2 a reduced ferredoxin [iron-sulfur] cluster + 2 H(+) + beta-zeacarotene + O2 = 2 an oxidized ferredoxin [iron-sulfur] cluster + hydroxy-beta-zeacarotene + H2O
Mass and charge balanced.
EC numbers: 1.14.15

The same reaction in each source database:
- MetaCyc RXN-8039: beta-zeacarotene + dioxygen + 2 a reduced ferredoxin [iron-sulfur] cluster + 2 H+ => hydroxy-beta-zeacarotene + H2O + 2 an oxidized ferredoxin [iron-sulfur] cluster
